Biosynthesis of cofactors in Corynebacterium striatum
Subsystem of iCstr1116FB23 (BioModels MODEL2304270004), a genome-scale metabolic model of Corynebacterium striatum. It holds 81 reactions and 79 genes.

reaction | equation | compartment | EC | gene rule | PMID
ADCS: 4-amino-4-deoxychorismate synthase | Chorismate + L-Glutamine -> 4-amino-4-deoxychorismate + L-Glutamate | default | 2.6.1.85 | I6I73_03080 | -
ADCL: 4-aminobenzoate synthase | 4-amino-4-deoxychorismate -> 4-Aminobenzoate + H+ + Pyruvate | default | 4.1.3.38 | I6I73_09795 or I6I73_00835 | -
DHPS2: Dihydropteroate synthase | 4-Aminobenzoate + 6-hydroxymethyl-dihydropterin pyrophosphate -> Dihydropteroate + Diphosphate | default | 2.5.1.15 | I6I73_09475 or I6I73_02760 | -
DHFS: Dihydrofolate synthase | ATP + Dihydropteroate + L-Glutamate -> ADP + 7,8-Dihydrofolate + H+ + Phosphate | default | 6.3.2.12, 6.3.2.17 | I6I73_10665 | -
DHFR: Dihydrofolate reductase | 7,8-Dihydrofolate + H+ + NADPH <-> NADP+ + 5,6,7,8-Tetrahydrofolate | default | 1.5.1.3 | - | -
FTHFLi: Formate-tetrahydrofolate ligase | ATP + Formate + 5,6,7,8-Tetrahydrofolate -> 10-Formyltetrahydrofolate + ADP + Phosphate | default | 6.3.4.3 | I6I73_01405 | -
MTHFC: Methenyltetrahydrofolate cyclohydrolase | H2O + 5,10-Methenyltetrahydrofolate <-> 10-Formyltetrahydrofolate + H+ | default | 1.5.1.15, 3.5.4.9 | I6I73_01405 or I6I73_05095 | -
GHMT2r: Glycine hydroxymethyltransferase, reversible | L-Serine + 5,6,7,8-Tetrahydrofolate <-> Glycine + H2O + 5,10-Methylenetetrahydrofolate | default | 2.1.2.1 | I6I73_03085 | -
MOHMT: 3-methyl-2-oxobutanoate hydroxymethyltransferase | 3-Methyl-2-oxobutanoate + H2O + 5,10-Methylenetetrahydrofolate -> 2-Dehydropantoate + 5,6,7,8-Tetrahydrofolate | default | 2.1.2.11 | I6I73_10655 | -
DPR: 2-dehydropantoate 2-reductase | 2-Dehydropantoate + H+ + NADPH -> NADP+ + (R)-Pantoate | default | 1.1.1.169 | I6I73_09510 | -
PANTS: Pantothenate synthase | Beta-Alanine + ATP + (R)-Pantoate -> AMP + H+ + (R)-Pantothenate + Diphosphate | default | 6.3.2.1 | I6I73_09505 or I6I73_10650 | -
PNTK: Pantothenate kinase | ATP + (R)-Pantothenate -> D-4'-Phosphopantothenate + ADP + H+ | default | 2.7.1.33 | I6I73_03090 | -
PPNCL3: 4'-Phosphopantothenate:L-cysteine ligase | D-4'-Phosphopantothenate + ATP + L-Cysteine -> N-((R)-4-Phosphopantothenoyl)-L-cysteine + AMP + H+ + Diphosphate | default | 6.3.2.5 | I6I73_01765 | -
PPCDC: Phosphopantothenoylcysteine decarboxylase | N-((R)-4-Phosphopantothenoyl)-L-cysteine + H+ -> CO2 + Pantetheine 4'-phosphate | default | 4.1.1.36 | I6I73_01765 | -
PTPATi: Pantetheine-phosphate adenylyltransferase | ATP + H+ + Pantetheine 4'-phosphate -> Dephospho-CoA + Diphosphate | default | 2.7.7.3 | I6I73_01845 | -
DPCOAK: Dephospho-CoA kinase | ATP + Dephospho-CoA -> ADP + CoA + H+ | default | 2.7.1.24 | I6I73_00930 | -
MTHFD: Methylenetetrahydrofolate dehydrogenase (NADP) | 5,10-Methylenetetrahydrofolate + NADP+ <-> 5,10-Methenyltetrahydrofolate + NADPH | default | 1.5.1.5 | I6I73_05095 | -
GLUTRS: Glutamyl-tRNA synthetase | ATP + L-Glutamate + TRNA (Glu) -> AMP + L-Glutamyl-tRNA(Glu) + Diphosphate | default | 6.1.1.17, 6.1.1.24 | I6I73_06815 or I6I73_01955 | -
GLUTRR: Glutamyl-tRNA reductase | L-Glutamyl-tRNA(Glu) + H+ + NADPH -> L-Glutamate 1-semialdehyde + NADP+ + TRNA (Glu) | default | 1.2.1.70 | I6I73_06115 | -
G1SAT: Glutamate-1-semialdehyde aminotransferase | L-Glutamate 1-semialdehyde <-> 5-Amino-4-oxopentanoate | default | 5.4.3.8 | I6I73_06035 | -
PPBNGS: Porphobilinogen synthase | 2 5-Amino-4-oxopentanoate -> 2 H2O + H+ + Porphobilinogen | default | 4.2.1.24 | I6I73_06100 | -
HMBS: Hydroxymethylbilane synthase | H2O + 4 Porphobilinogen -> Hydroxymethylbilane + 4 Ammonium | default | 2.5.1.61, 4.3.1.8 | I6I73_06110 | -
UPP3S: Uroporphyrinogen-III synthase | Hydroxymethylbilane -> H2O + Uroporphyrinogen III | default | 4.2.1.75 | I6I73_06105 | -
UPP3MT: Uroporphyrinogen methyltransferase | 2 S-Adenosyl-L-methionine + Uroporphyrinogen III -> 2 S-Adenosyl-L-homocysteine + Dihydrosirohydrochlorin + H+ | default | 2.1.1.107 | I6I73_04250 | -
SHCHD2: Sirohydrochlorin dehydrogenase (NAD) | Dihydrosirohydrochlorin + NAD+ -> 2 H+ + NADH + Sirohydrochlorin | default | 1.3.1.76 | I6I73_04250 | -
SHCHF: Sirohydrochlorin ferrochelatase | Fe2+ + Sirohydrochlorin -> 2 H+ + Siroheme C42H36FeN4O16 | default | 4.99.1.4 | I6I73_04250 or I6I73_04260 | -
UPPDC1: Uroporphyrinogen decarboxylase (uroporphyrinogen III) | 4 H+ + Uroporphyrinogen III -> 4 CO2 + Coproporphyrinogen III | default | 4.1.1.37 | I6I73_06085 | -
CPPPGO: Coproporphyrinogen oxidase (O2 required) | Coproporphyrinogen III + 2 H+ + O2 -> 2 CO2 + 2 H2O + Protoporphyrinogen IX | default | 1.3.3.3 | I6I73_11010 | -
CPPPGO2: Oxygen Independent coproporphyrinogen-III oxidase | 2 S-Adenosyl-L-methionine + Coproporphyrinogen III -> 2 CO2 + 2 5'-Deoxyadenosine + 2 L-Methionine + Protoporphyrinogen IX | default | 1.3.98.3, 1.3.99.22 | I6I73_11010 | -
METAT: Methionine adenosyltransferase | ATP + H2O + L-Methionine -> S-Adenosyl-L-methionine + Phosphate + Diphosphate | default | 2.5.1.6 | I6I73_01760 | -
VALTA: Valine transaminase | 2-Oxoglutarate + L-Valine <-> 3-Methyl-2-oxobutanoate + L-Glutamate | default | 2.6.1.42, 2.6.1.6 | I6I73_11460 | -
ADK1: Adenylate kinase | AMP + ATP <-> 2 ADP | default | 2.7.4.3 | I6I73_05515 | -
ADSS: Adenylosuccinate synthase | L-Aspartate + GTP + IMP -> N6-(1,2-Dicarboxyethyl)-AMP + GDP + 2 H+ + Phosphate | default | 6.3.4.4 | I6I73_09220 | -
ADSL1r: Adenylsuccinate lyase | N6-(1,2-Dicarboxyethyl)-AMP <-> AMP + Fumarate | default | 4.3.2.2 | I6I73_09715 | -
CBPS: Carbamoyl-phosphate synthase (glutamine-hydrolysing) | 2 ATP + L-Glutamine + H2O + Bicarbonate -> 2 ADP + Carbamoyl phosphate + L-Glutamate + 2 H+ + Phosphate | default | 6.3.5.5 | I6I73_01790 and I6I73_01795 | -
ASPCT: Aspartate carbamoyltransferase | L-Aspartate + Carbamoyl phosphate -> N-Carbamoyl-L-aspartate + H+ + Phosphate | default | 2.1.3.2 | I6I73_01805 | -
DHORTS: Dihydroorotase | (S)-Dihydroorotate + H2O <-> N-Carbamoyl-L-aspartate + H+ | default | 3.5.2.3 | I6I73_01800 | -
DB4PS: 3,4-Dihydroxy-2-butanone-4-phosphate synthase | D-Ribulose 5-phosphate -> 3,4-dihydroxy-2-butanone 4-phosphate + Formate + H+ | default | 4.1.99.12 | - | -
RBFSa: Riboflavin synthase | 4-(1-D-Ribitylamino)-5-aminouracil + 3,4-dihydroxy-2-butanone 4-phosphate -> 6,7-Dimethyl-8-(1-D-ribityl)lumazine + 2 H2O + Phosphate + H+ | default | 2.5.1.78, 2.5.1.9 | I6I73_01715 | -
RBFSb: Riboflavin synthase | 2 6,7-Dimethyl-8-(1-D-ribityl)lumazine + 2 H+ -> 4-(1-D-Ribitylamino)-5-aminouracil + Riboflavin | default | 2.5.1.9 | I6I73_01725 | -
RBFK: Riboflavin kinase | ATP + Riboflavin + H+ -> ADP + FMN C17H19N4O9P | default | 2.7.1.26 | I6I73_12330 | -
FMNAT: FMN adenylyltransferase | ATP + FMN C17H19N4O9P + H+ -> FAD + Diphosphate | default | 2.7.7.2 | I6I73_12330 | -
FMNRx: FMN reductase | FMN C17H19N4O9P + NADH -> Reduced FMN + NAD+ + H+ | default | 1.5.1.-, 1.5.1.36, 1.5.1.39, 1.5.1.41, 1.5.1.42 | I6I73_07160 or I6I73_00770 | -
FMNRx2: FMN reductase | FMN C17H19N4O9P + NADPH -> Reduced FMN + NADP+ + H+ | default | 1.5.1.-, 1.5.1.38, 1.5.1.39 | I6I73_07160 | -
FCLT: Ferrochelatase | Fe2+ + Protoporphyrin -> 2 H+ + Protoheme C34H30FeN4O4 | default | 4.99.1.1 | I6I73_01510 | -
HEMEOS: Heme O synthase | Farnesyl diphosphate + H2O + Protoheme C34H30FeN4O4 -> Heme O C49H56FeN4O5 + Diphosphate | default | 2.5.1.- | I6I73_01640 | -
GTPCI: GTP cyclohydrolase I | GTP + H2O -> 2-Amino-4-hydroxy-6-(erythro-1,2,3-trihydroxypropyl)dihydropteridine triphosphate + Formate + H+ | default | 3.5.4.16 | I6I73_09470 | -
DNTPPA: Dihydroneopterin triphosphate pyrophosphatase | 2-Amino-4-hydroxy-6-(erythro-1,2,3-trihydroxypropyl)dihydropteridine triphosphate + H2O -> Dihydroneopterin monophosphate + H+ + Diphosphate | default | 3.6.1.67 | I6I73_07330 or I6I73_07445 or I6I73_11385 or I6I73_01245 or I6I73_02630 | -
DNMPPA: Dihydroneopterin monophosphate dephosphorylase | Dihydroneopterin monophosphate + H2O -> Dihydroneopterin + Phosphate | default | 3.6.1.- | I6I73_07445 or I6I73_01245 | -
DHNPA2r: Dihydroneopterin aldolase reversible | Dihydroneopterin <-> 6-hydroxymethyl dihydropterin + Glycolaldehyde | default | 4.1.2.25 | I6I73_09480 | -
GTPCII2: GTP cyclohydrolase II (25drapp) | GTP + 3 H2O -> 2,5-Diamino-6-(ribosylamino)-4-(3H)-pyrimidinone 5'-phosphate + Formate + 2 H+ + Diphosphate | default | 3.5.4.25 | I6I73_01720 | -
DHPPDA2: Diaminohydroxyphosphoribosylaminopryrimidine deaminase (25drapp) | 2,5-Diamino-6-(ribosylamino)-4-(3H)-pyrimidinone 5'-phosphate + H2O + H+ -> 5-Amino-6-(5'-phosphoribosylamino)uracil + Ammonium | default | 3.5.4.26 | I6I73_00570 or I6I73_01730 | -
APRAUR: 5-amino-6-(5-phosphoribosylamino)uracil reductase | 5-Amino-6-(5'-phosphoribosylamino)uracil + H+ + NADPH -> 5-Amino-6-(5'-phosphoribitylamino)uracil + NADP+ | default | 1.1.1.193 | I6I73_00570 or I6I73_01730 | -
PMDPHT: Pyrimidine phosphatase | 5-Amino-6-(5'-phosphoribitylamino)uracil + H2O -> 4-(1-D-Ribitylamino)-5-aminouracil + Phosphate | default | 3.1.3.-, 3.1.3.104 | I6I73_03430 | -
ICHORS: Isochorismate synthase | Chorismate <-> Isochorismate | default | 5.4.4.2 | I6I73_02000 | -
SEPHCHCS: 2-succinyl-5-enolpyruvyl-6-hydroxy-3-cyclohexene-1-carboxylate synthase | 2-Oxoglutarate + H+ + Isochorismate -> 2-succinyl-5-enolpyruvyl-6-hydroxy-3-cyclohexene-1-carboxylate + CO2 | default | 2.2.1.9 | I6I73_05915 | -
SHCHCS3: 2-succinyl-6-hydroxy-2,4-cyclohexadiene 1-carboxylate synthase | 2-succinyl-5-enolpyruvyl-6-hydroxy-3-cyclohexene-1-carboxylate -> 2-Succinyl-6-hydroxy-2,4-cyclohexadiene-1-carboxylate + Pyruvate | default | 4.2.99.20 | I6I73_05915 | -
SUCBZS: O-succinylbenzoate-CoA synthase | 2-Succinyl-6-hydroxy-2,4-cyclohexadiene-1-carboxylate -> H2O + O-Succinylbenzoate | default | 4.2.1.-, 4.2.1.113 | - | -
SUCBZL: O-succinylbenzoate-CoA ligase | ATP + CoA + O-Succinylbenzoate -> AMP + Diphosphate + O-Succinylbenzoyl-CoA | default | 6.2.1.26 | I6I73_05930 and I6I73_05975 | -
MAN1PT: Mannose 1 phosphate guanylyltransferase | GTP + H+ + D-Mannose 1-phosphate -> GDP-D-mannose + Diphosphate | default | 2.7.7.13 | I6I73_04300 | -
NADK: NAD kinase | ATP + NAD+ -> ADP + H+ + NADP+ | default | 2.7.1.23 | I6I73_01100 | -
NDPK2: Nucleoside-diphosphate kinase (ATP:UDP) | ATP + UDP <-> ADP + UTP | default | 2.7.4.6 | I6I73_10695 | -
CTPS1: CTP synthase  NH3 | ATP + Ammonium + UTP -> ADP + CTP + 2 H+ + Phosphate | default | 6.3.4.2 | I6I73_11390 | -
NDPK3: Nucleoside-diphosphate kinase (ATP:CDP) | ATP + CDP <-> ADP + CTP | default | 2.7.4.6 | I6I73_10695 | -
CTPS2: CTP synthase (glutamine) | ATP + L-Glutamine + H2O + UTP -> ADP + CTP + L-Glutamate + 2 H+ + Phosphate | default | 6.3.4.2 | I6I73_11390 | -
GALUi: UTP-glucose-1-phosphate uridylyltransferase (irreversible) | D-Glucose 1-phosphate + H+ + UTP -> Diphosphate + UDPglucose | default | 2.7.7.64, 2.7.7.9 | I6I73_03550 | -
NNAM: Nicotinamidase | H2O + Nicotinamide -> Nicotinate + Ammonium | default | 3.5.1.19 | I6I73_10210 | -
NNATr: Nicotinate-nucleotide adenylyltransferase | ATP + H+ + Nicotinate D-ribonucleotide <-> Deamino-NAD+ + Diphosphate | default | 2.7.7.1, 2.7.7.18 | I6I73_10785 | -
NADS1: NAD synthase (nh3) | ATP + Deamino-NAD+ + Ammonium -> AMP + H+ + NAD+ + Diphosphate | default | 6.3.1.5, 6.3.5.1 | I6I73_09985 | -
OMPDC: Orotidine-5'-phosphate decarboxylase | H+ + Orotidine 5'-phosphate -> CO2 + UMP | default | 4.1.1.23 | I6I73_01785 | -
UMPK: UMP kinase | ATP + UMP <-> ADP + UDP | default | 2.7.4.14, 2.7.4.22, 2.7.4.4 | I6I73_12170 and I6I73_01150 | -
ORPT: Orotate phosphoribosyltransferase | Orotidine 5'-phosphate + Diphosphate <-> Orotate + 5-Phospho-alpha-D-ribose 1-diphosphate | default | 2.4.2.10 | I6I73_09185 | -
PMANM: Phosphomannomutase | D-Mannose 1-phosphate <-> D-Mannose 6-phosphate | default | 5.4.2.8 | I6I73_11215 or I6I73_04280 | -
MAN6PI: Mannose-6-phosphate isomerase | D-Mannose 6-phosphate <-> D-Fructose 6-phosphate | default | 5.3.1.8 | I6I73_04240 | -
TMDPK: Thiamine diphosphokinase | ATP + Thiamin -> AMP + H+ + Thiamine diphosphate | default | 2.7.6.2 | I6I73_01110 | -
TMPPP: Thiamine-phosphate diphosphorylase | 2-Methyl-4-amino-5-hydroxymethylpyrimidine diphosphate + 4-Methyl-5-(2-phosphoethyl)-thiazole -> Diphosphate + Thiamin monophosphate | default | 2.5.1.3 | I6I73_12095 | -
TMPK: Thiamine-phosphate kinase | ATP + Thiamin monophosphate -> ADP + Thiamine diphosphate | default | 2.7.4.16 | I6I73_01875 | -
PDXPP: Pyridoxine 5-phosphate phosphatase | H2O + Pyridoxine 5'-phosphate -> Phosphate + Pyridoxine | default | 3.1.3.74 | - | -
PYDXNK: Pyridoxine kinase | ATP + Pyridoxine -> ADP + H+ + Pyridoxine 5'-phosphate | default | 2.7.1.35 | I6I73_11050 | -
PYDXK: Pyridoxal kinase | ATP + Pyridoxal -> ADP + H+ + Pyridoxal 5'-phosphate | default | 2.7.1.35 | I6I73_11050 | -
PYDXPP: Pyridoxal 5-phosphate phosphatase | H2O + Pyridoxal 5'-phosphate -> Phosphate + Pyridoxal | default | 3.1.3.74 | I6I73_11245 | -